Ouabain
Danio rerio, Comparative Toxicogenomics Database, MeSH D010042

Effects on cell and tissue processes:
- [[Cadmium co-treated with [Polypropylenes results in increased abundance of Microplastics]] affects metabolic process] which results in increased abundance of Ouabain, in Intestines (PMID 39288879)
- [[Polypropylenes results in increased abundance of Microplastics] which affects metabolic process] which results in increased abundance of Ouabain, in Intestines (PMID 39288879)
- [[Polyvinyl Chloride results in increased abundance of Microplastics] which affects metabolic process] which results in increased abundance of Ouabain, in Intestines (PMID 39288879)
